Organism: Homo sapiens
General function: Involved in keratinization
Specific function: Precursors of the cornified envelope of the stratum corneum

## Associated metabolites
Calcium

## References
PMID 15489334, PMID 16710414, PMID 15854049

Protein: Late cornified envelope protein 2D (gene LCE2D, UniProt Q5TA82, HMDBP07774, locus 1q21.3); also called Late envelope protein 12, Small proline-rich-like epidermal differentiation complex protein 1A